Organism: Shewanella baltica (strain OS155 / ATCC BAA-1091)

Sub-pathway: acetyl-CoA from acetate
Step 1 of 2: Acetate kinase, gene ackA (Sbal_2674), UniProt A3D600, EC 2.7.2.1
  acetate + ATP = acetyl phosphate + ADP [RHEA:11352]
  Cofactors: Mg(2+), Mn(2+)
  Location: Cytoplasm
  Function: Catalyzes the formation of acetyl phosphate from acetate and ATP. Can also catalyze the reverse reaction.
  Evidence for the pathway: by sequence model

Pathway: acetyl-CoA biosynthesis (metabolic intermediate biosynthesis) in Shewanella baltica (strain OS155 / ATCC BAA-1091).
